Msx3 (MGI:MGI:106587)
GO-CAM causal activity model. Organism: Mus musculus.

Annotated activities:
- Msx3 has histone acetyltransferase binding; input Ep300 [PMID 11115394]
- Msx3 has histone acetyltransferase binding; input Hdac1 [PMID 11115394]
- Msx3 has histone acetyltransferase binding; input Crebbp [PMID 11115394]
- Msx3 has histone acetyltransferase regulator activity; input Crebbp; input Ep300 [PMID 11115394]
- Msx3 acts causally upstream of or within negative regulation of transcription by RNA polymerase II (input Msx1) [PMID 11115394]
- Msx3 acts causally upstream of or within regulation of transcription by RNA polymerase II (input Msx1) [PMID 15663180]
- Msx3 has protein binding; input Sp1 [PMID 1909605]
Other statements:
- Msx3 (located in nucleus) [PMID 11115394]